Pathway: putrescine degradation
Organism: Salmonella paratyphi A (strain AKU_12601)

Class: Amine and polyamine degradation

Sub-pathway: 4-aminobutanal from putrescine (transaminase route)
Step 1 of 1: Putrescine aminotransferase, gene patA (SSPA2882), UniProt B5BG29, EC 2.6.1.82, 2.6.1.29
  an alkane-alpha,omega-diamine + 2-oxoglutarate => an omega-aminoaldehyde + L-glutamate [RHEA:18217]
  putrescine + 2-oxoglutarate => 1-pyrroline + L-glutamate + H2O [RHEA:12268]
  cadaverine + 2-oxoglutarate => 5-aminopentanal + L-glutamate [RHEA:61624]
  Cofactors: pyridoxal 5'-phosphate
  Function: Catalyzes the aminotransferase reaction from putrescine to 2-oxoglutarate, leading to glutamate and 4-aminobutanal, which spontaneously cyclizes to form 1-pyrroline. This is the first step in one of two pathways for putrescine degradation, where putrescine is converted into 4-aminobutanoate (gamma-aminobutyrate or GABA) via 4-aminobutanal. Also functions as a cadaverine transaminase in a a L-lysine degradation pathway to succinate that proceeds via cadaverine, glutarate and L-2-hydroxyglutarate.
  Evidence for the pathway: by sequence model
